An enzyme

Reaction
* thiamine + pyridine = 1-[(4-amino-2-methylpyrimidin-5-yl)methyl]pyridinium + 4-methyl-5-(2-hydroxyethyl)thiazole

Reactions in KEGG
* Thiamine + Pyridine <=> Heteropyrithiamine + 5-(2-Hydroxyethyl)-4-methylthiazole (R02863)

Substrates
* thiamine; pyridine

Products
* 1-[(4-amino-2-methylpyrimidin-5-yl)methyl]pyridinium; 4-methyl-5-(2-hydroxyethyl)thiazole

Pathways
* Thiamine metabolism (map00730)
* Metabolic pathways (map01100)

The enzyme described above: thiamine pyridinylase
EC 2.5.1.2
Class: Transferases > Transferring alkyl or aryl groups, other than methyl groups > Transferring alkyl or aryl groups, other than methyl groups (only sub-subclass identified to date)
Systematic name: thiamine:base 2-methyl-4-aminopyrimidine-5-methenyltransferase
Also called: pyrimidine transferase; thiaminase I; thiamin hydrolase; thiamin pyridinolase; thiaminase (ambiguous); thiamine pyridinolase; thiamin pyridinylase; thiamin:base 2-methyl-4-aminopyrimidine-5-methenyltransferase

Comment
* Various bases and thiol compounds can act instead of pyridine.

Orthologs
* thiamine pyridinylase (K10811)

History
* EC 2.5.1.2 created 1961, modified 1976, modified 2001

References
* FUJITA A. Thiaminase. Adv Enzymol Relat Subj Biochem 15:389-421 (1954) PMID:13158184
* KENTEN RH. [Pteridium aquilinum (L.) Kuhn.] Biochem J 67:25-33 (1957) PMID:13471505
* Wittliff JL and Airth RL. The extracellular thiaminase I of Bacillus thiaminolyticus. I. Purification and physicochemical properties. Biochemistry 7:736-44 (1968) PMID:4966932
